Pantothenate kinase 3 (gene PANK3, UniProt Q08DA5, BMDBP01212)

Organism: Bos taurus
Type: enzyme
EC: 2.7.1.33
General function: Involved in ATP binding
Specific function: Plays a role in the physiological regulation of the intracellular CoA concentration.

Reactions:
Pantetheine + Adenosine triphosphate => Pantetheine 4'-phosphate + ADP
Adenosine triphosphate + D-Pantothenoyl-L-cysteine => ADP + 4-Phosphopantothenoylcysteine
3-Phosphoglyceric acid + Adenosine triphosphate => Glyceric acid 1,3-biphosphate + ADP

Associated metabolites:
ADP

Pathways:
CoA from (R)-pantothenate: step 1/5; Coenzyme A biosynthesis; Cofactor biosynthesis; Gluconeogenesis (SMP0087223); Pantothenate and CoA Biosynthesis (SMP0087207)